# Bexagliflozin (USAN)
KEGG drug D10865
Also called: Brenzavvy (TN)

Properties
* Formula: C24H29ClO7
* Exact mass: 464.1602
* Mol weight: 464.93

Efficacy
* Antidiabetic, SGLT-2 inhibitor

Diseases
* Type 2 diabetes mellitus

Targets
* SLC5A2 (SGLT2)

Metabolism
* Enzyme: UGT1A9; CYP3A

Class
* Antidiabetic agent
* DG02044  Hypoglycemic agent
* DG01794  SGLT2 inhibitor
* Metabolizing enzyme substrate
* DG01633  CYP3A/CYP3A4 substrate
* DG02924  UGT substrate
* DG03188  UGT1A9 substrate

Classification
* Anatomical Therapeutic Chemical (ATC) classification > A ALIMENTARY TRACT AND METABOLISM > A10 DRUGS USED IN DIABETES > A10B BLOOD GLUCOSE LOWERING DRUGS, EXCL. INSULINS > A10BK Sodium-glucose co-transporter 2 (SGLT2) inhibitors > A10BK08 Bexagliflozin
* USP drug classification > Blood Glucose Regulators > Antidiabetic Agents > Sodium-Glucose Co-Transporter 2 (SGLT2) Inhbitor > Bexagliflozin
* USP drug classification > Kidney Agents > Sodium-Glucose Co-transporter 2 (SGLT2) Inhibitors > Bexagliflozin
* Drug groups > Antidiabetic agent > DG02044  Hypoglycemic agent > DG01794  SGLT2 inhibitor
* Drug groups > Metabolizing enzyme substrate > DG01633  CYP3A/CYP3A4 substrate
* Drug groups > Metabolizing enzyme substrate > DG02924  UGT substrate > DG03188  UGT1A9 substrate
* Drug classes > Antidiabetic agent > DG01794  SGLT2 inhibitor
* Drug classes > Antidiabetic agent > DG02044  Hypoglycemic agent
* Target-based classification of drugs > Transporters > Solute carrier family > SLC5 > SLC5A2 (SGLT2)
* New drug approvals in the USA [br08319.html] > New molecular entities and new therapeutic biological products
* New drug approvals in the USA, Europe and Japan [br08328.html] > Approval dates by FDA, EMA and PMDA
* Drug metabolizing enzymes and transporters [br08309.html] > Drug metabolizing enzymes

Comment
* ATC code: A10BK08
* Product: D10865<US>

Cross-references
* CAS: 1118567-05-7
* PubChem: 319902665
* ChEBI: 229225
